Regulon: BDP_2111 regulon
Organism: Bifidobacterium dentium Bd1
Source: RegPrecise 3
Regulator type: Transcription factor
Size: 6 genes in 2 operons
Method: comparative genomics reconstruction; positions are relative to the first gene's start codon
Biological process: Carbohydrate metabolism
Regulator family: LacI
Regulator locus tag: BDP_2111
Regulog: BDP_2111 - Bifidobacteriaceae

Regulated operons:
Operon BDP_2111
  Sites: GAATCGCAACGATTCGATTA at -215 (score 5.7); TAATCGCAACGATTCGATTT at -95 (score 6.2)
  BDP_2111: Transcriptional regulator of carbohydrate utilization, LacI family
Operon BDP_2110-BDP_2109-BDP_2108-BDP_2107-BDP_2106
  Sites: AAATCGAATCGTTGCGATTA at -265 (score 6.2); TAATCGAATCGTTGCGATTC at -145 (score 5.7)
  BDP_2110: ABC-type transport system, substrate-binding protein
  BDP_2109: ABC-type transport system, permease component
  BDP_2108: ABC-type transport system, permease component
  BDP_2107: Glycoside hydrolase family 43
  BDP_2106: Glycosyl hydrolase family 43
